# RAX2 (retina and anterior neural fold homeobox 2)

Organism: Homo sapiens
Source: CollecTRI2
Regulator class: DNA-binding transcription factor
Content: signed links from curated resources and from text mining of abstracts (ExTRI2); counts in brackets are statements of an increase or a decrease

Repressed targets (1):
- DLG5 (discs large MAGUK scaffold protein 5): ExTRI2; PMID 32015336
